SOOKYUNG_VIP6/FLC-MUTANT_DN
Arabidopsis thaliana, PlantGSEA

Downregulated in the vip6 mutants relative to the flc mutant. (Table S1 PubmedID:15472079)

The Arabidopsis thaliana VERNALIZatION INDEPENDENCE (VIP) gene class has NA functions in development, including repression of flowering through activation of the MADSbox gene FLC. Epigenetic silencing of FLC plays a substantial role in the promotion of flowering through cold (vernalization). To better understand how VIP genes influence development, we undertook a genetic and molecular study of the previously uncharacterized VIP5 and VIP6 genes. We found that loss of function of these genes also resulted in downregulation of other members of the FLC/MAF gene family, including the photoperiodic pathway regulator MAF1/FLM. We cloned VIP5 and VIP6 through mapping and transcriptional profiling. Both proteins are closely related to distinct components of budding yeast Paf1C, a transcription factor that assists in establishment and maintenance of transcription-promotive chromatin modifications such as ubiquitination of H2B by Bre1/Rad6 and methylation of histone H3 lysine-4 by the trithorax-related histone methylase Set1. Genetic analysis and coimmunoprecipitation experiments suggest that VIP5 and VIP6 function in the same mechanism as the previously described VIP3 and VIP4. Our findings suggest that an evolutionarily conserved transcriptional mechanism plays an essential role in the maintenance of gene expression in higher eukaryotes and has a central function in flowering.

Authors: Liming Lai and Xijin Ge
Collection: Literature

Genes (35):
- AT3G16530 (Legume lectin family protein)
- PORA (protochlorophyllide oxidoreductase A)
- AT5G35480 (uncharacterized protein)
- JAL23 (jacalin-related lectin 23)
- CYP71B12 (cytochrome P450, family 71, subfamily B, polypeptide 12)
- AT1G13470 (hypothetical protein (DUF1262))
- XIB (myosin XI B)
- ANK (ankyrin)
- NPX1 (nuclear protein X1)
- PR4 (pathogenesis-related 4)
- NAS1 (nicotianamine synthase 1)
- HO3 (heme oxygenase 3)
- MEE3 (Homeodomain-like superfamily protein)
- AT1G13650 (uncharacterized protein)
- EXL6 (extracellular lipase 6)
- AT1G19960 (transcription factor)
- AT4G16260 (Glycosyl hydrolase superfamily protein)
- AT2G05510 (Glycine-rich protein family)
- AT5G38000 (Zinc-binding dehydrogenase family protein)
- ATGA2OX1 (gibberellin 2-beta-dioxygenase)
- PDF1.2 (plant defensin 1.2)
- FLC (K-box region and MADS-box transcription factor family protein)
- AT3G16670 (Pollen Ole e 1 allergen and extensin family protein)
- AT1G31690 (Copper amine oxidase family protein)
- AT3G23470 (Cyclopropane-fatty-acyl-phospholipid synthase)
- AT1G69480 (EXS (ERD1/XPR1/SYG1) family protein)
- AT4G21650 (Subtilase family protein)
- AT3G46880 (uncharacterized protein)
- PCC1 (pathogen and circadian controlled 1)
- AT3G23550 (MATE efflux family protein)
- PCR2 (PLANT CADMIUM RESISTANCE 2)
- GASA1 (GAST1 protein homolog 1)
- AT1G14580 (C2H2-like zinc finger protein)
- AGL24 (AGAMOUS-like 24)
- ACD6 (ankyrin repeat family protein)
